# ansamitocin polyketide synthase B
KEGG ortholog K16030
Symbol: asmB

## Pathways
  Biosynthesis of ansamycins (map01051)
  Type I polyketide structures (map01052)

## Functional classification
  KEGG Orthology (KO) > Brite Hierarchies > Protein families: metabolism > Polyketide biosynthesis proteins
  Polyketide biosynthesis proteins > Polyketide synthase (PKS) > Modular type I PKS > cis-AT PKS > Ansamitocin PKS

## References
  Yu TW et al. The biosynthetic gene cluster of the maytansinoid antitumor agent ansamitocin from Actinosynnema pretiosum. Proc Natl Acad Sci U S A 99:7968-73 (2002) PMID:12060743
